Candidate Homo sapiens genes, from OCR of the figure and alias matching: TGFB3, TGFB2, ZNF217, TGFB1, TGFBR2

Caption: TGF-β signaling activation regulates a variety of downstream genes including lncRNA-ATB, which sequesters miR-200c away from mRNA of ZNF217, leading to upregulaion of ZNF217 protein and TGF-β2 transcription. Then TGF-β2 binds to TGF-βR and actives TGF-β signaling pathway reversely and forms the LncRNA-ATB/miR-200c/ZNF217/TGF-β2 loop mediating skin fibrosis.
Paper: Knockdown of lncRNA-ATB suppresses autocrine secretion of TGF-β2 by targeting ZNF217 via miR-200c in keloid fibroblasts. Hua-Yu Zhu, et al. Sci Rep. 2016;6:24728. PMC4835760, F7
Pathway figure: Knockdown of lncRNA-ATB suppresses autocrine secretion of TGFB2 by targeting ZNF217 via miR-200c in keloid fibroblasts
